PROTEIN-NRII (cpd29528) in ModelSEED biochemistry

Formed in:
- GLNG-CPLX + PROTEIN-NRIIP <=> PROTEIN-NRII + PROTEIN-NRIP (rxn28040)
Consumed in:
- ATP + PROTEIN-NRII <=> ADP + PROTEIN-NRIIP (rxn28039)